Organisms with evidence: Glycine max, Arabidopsis thaliana, Pisum sativum, Solanum tuberosum, Spinacia oleracea
Source: PlantCyc 17.0

Reaction steps:
1. a 5,10-methylenetetrahydrofolate + dUMP => dTMP + a 7,8-dihydrofolate (EC 2.1.1.45)
   enzyme: dihydrofolate reductase/thymidylate synthase [Pisum sativum], encoded by G-15526; evidence: PMID 8621617. Note: The bifunctional dihydrofolate reductase (DHFR)/thymidylate synthase (TS) was purified to apparent homogeneity from pea mitochondria, which appears to be the major subcellular location for this enzyme. The TS-catalyzed reaction produces dihydrofolate, which is the immediate substrate for the DHFR. The polypeptide consists of two domains, one harboring the DHFR activity and the other one containing the TS activity. The spatial distinction has been proved using DHFR and TS specific inhibitors which did not affect the complementary enzyme activity. The DHFR expressed almost the same activity for both mono- and pentaglutamylated substrates. In contrast, TS affinity improved significantly with the increasing number of glutamate residues attached to the substrate. The cDNA encoding the enzyme has been isolated and sequenced (see UniProt entry Q8L6F0).
   enzyme: dihydrofolate reductase/thymidylate synthase [Glycine max], encoded by DHFR-TS; evidence: PMID 7742362. Note: A cDNA clone was isolated from tissues of Glycine max. The cDNA was recombinantly expressed in E.coli, and the encoded protein has 530 amino acids. The protein has two domains, one is 30% identical to the human dihydrofolate reductase, the second domain is 60% identical to the eukaryotic thymidylate synthase. The soybean protein exists as a bifunctional enzyme.
   follows step 6, 3
2. a 7,8-dihydrofolate + NADPH + H+ => a tetrahydrofolate + NADP+ (EC 1.5.1.3)
   enzyme: dihydrofolate reductase [Pisum sativum], encoded by G-15526; inhibited by methotrexate; evidence: PMID 8621617. Note: The bifunctional dihydrofolate reductase (DHFR)/thymidylate synthase (TS) was purified to apparent homogeneity from pea mitochondria, which appears to be the major subcellular location for this enzyme. The TS-catalyzed reaction produces dihydrofolate, which is the immediate substrate for the DHFR. The polypeptide consists of two domains, one harboring the DHFR activity and the other one containing the TS activity. The spatial distinction has been proved using DHFR and TS specific inhibitors which did not affect the complementary enzyme activity. The DHFR expressed almost the same activity for both mono- and pentaglutamylated substrates. In contrast, TS affinity improved significantly with the increasing number of glutamate residues attached to the substrate. The cDNA encoding the enzyme has been isolated and sequenced (see UniProt entry Q8L6F0).
   enzyme: dihydrofolate reductase/thymidylate synthase [Pisum sativum], encoded by G-15526; inhibited by methotrexate; evidence: PMID 8621617. Note: The bifunctional dihydrofolate reductase (DHFR)/thymidylate synthase (TS) was purified to apparent homogeneity from pea mitochondria, which appears to be the major subcellular location for this enzyme. The TS-catalyzed reaction produces dihydrofolate, which is the immediate substrate for the DHFR. The polypeptide consists of two domains, one harboring the DHFR activity and the other one containing the TS activity. The spatial distinction has been proved using DHFR and TS specific inhibitors which did not affect the complementary enzyme activity. The DHFR expressed almost the same activity for both mono- and pentaglutamylated substrates. In contrast, TS affinity improved significantly with the increasing number of glutamate residues attached to the substrate. The cDNA encoding the enzyme has been isolated and sequenced (see UniProt entry Q8L6F0).
   enzyme: dihydrofolate reductase [Glycine max], encoded by DHFR-TS; evidence: PMID 7742362. Note: A cDNA clone was isolated from tissues of Glycine max. The cDNA was recombinantly expressed in E.coli, and the encoded protein has 530 amino acids. The protein has two domains, one is 30% identical to the human dihydrofolate reductase, the second domain is 60% identical to the eukaryotic thymidylate synthase. The soybean protein exists as a bifunctional enzyme.
   enzyme: dihydrofoalate reductase/thymidylate synthase [Glycine max], encoded by DHFR-TS; evidence: PMID 7742362. Note: A cDNA clone was isolated from tissues of Glycine max. The cDNA was recombinantly expressed in E.coli, and the encoded protein has 530 amino acids. The protein has two domains, one is 30% identical to the human dihydrofolate reductase, the second domain is 60% identical to the eukaryotic thymidylate synthase. The soybean protein exists as a bifunctional enzyme.
3. glycine + a tetrahydrofolate + NAD+ <=> a 5,10-methylenetetrahydrofolate + ammonium + CO2 + NADH (EC 1.4.1.27)
   no enzyme is linked to this step in the database
   follows step 5
4. a 5,10-methylenetetrahydrofolate + NADH + H+ <=> a 5-methyltetrahydrofolate + NAD+ (EC 1.5.1.54)
   no enzyme is linked to this step in the database
   follows step 6
5. L-homocysteine + a 5-methyltetrahydrofolate => L-methionine + a tetrahydrofolate (EC 2.1.1.13)
   enzyme: methionine synthase [Arabidopsis thaliana], encoded by AT5G20980
6. L-serine + a tetrahydrofolate <=> glycine + a 5,10-methylenetetrahydrofolate + H2O (EC 2.1.2.1)
   enzyme: serine hydroxymethyltransferase [Arabidopsis thaliana], gene not recorded; located in mitochondrion; evidence: PMID 2201683, 1536856, 11087421, 8480361, 15888445. Note: A mutant of the serine hydroxymethyltransferase has been reported in Arabidopsis and later mapped to AT4G37930, but several potential homologs of this enzyme are reported for Arabidopsis (see Gene-Reaction schematic below). Serine hydroxymethyltransferase (SHMT) catalyzes the reversible conversion of 5,10-methylene-tetrahydrofolate and glycine to form serine and tetrahydrofolate. It was demonstrated that this enzyme possesses a second catalytic activity converting 5,10-methenyl-tetrahydrofolate to 5-formyl-tetrahydrofolate in the presence of glycine as shown for isolated SHMT from rabbit liver and E. coli. The SHMT prefers polyglutamylated substrates (Km = 40 uM) to monoglutamylated substrates (140 uM). This enzyme is thought to be the main catalyst for 5-formyl-tetrahydrofolate (5-CHO-THF) formation in plants as well but a spontaneous hydrolysis of 5,10-methenyl-tetrahydrofolate to 5-CHO-THF may also occur. The role of 5-CHO-THF in the C1-metabolism still remains to be solved. 5-CHO-THF is the most stable natural folate and the only one that does not serve as a cofactor in one-carbon metabolism. Instead, 5-CHO-THF is a potent inhibitor of SHMT and most other folatedependent enzymes in vitro and thought to be regulated by 5-formyltetrahydrofolate cycloligase during photorespiration.
   enzyme: serine hydroxymethyltransferase [Arabidopsis thaliana], encoded by AT4G37930; evidence: PMID 16661733, 15659103, 2201683, 1536856, 8480361, 15888445. Note: A mutant of the serine hydroxymethyltransferase (originally called stm and later renamed shmt1 and shm1 [PMID 10806255]) has been reported in Arabidopsis [PMID 16661733] and later mapped to AT4G37930. Several potential homologs of this enzyme are reported for Arabidopsis (see Gene-Reaction schematic below). Serine hydroxymethyltransferase (SHMT) catalyzes the reversible conversion of 5,10-methylene-tetrahydrofolate and glycine to form serine and tetrahydrofolate. It was demonstrated that this enzyme possesses a second catalytic activity converting 5,10-methenyl-tetrahydrofolate to 5-formyl-tetrahydrofolate in the presence of glycine as shown for isolated SHMT from rabbit liver and E. coli. The SHMT prefers polyglutamylated substrates (Km = 40 uM) to monoglutamylated substrates (140 uM). This enzyme is thought to be the main catalyst for 5-formyl-tetrahydrofolate (5-CHO-THF) formation in plants as well but a spontaneous hydrolysis of 5,10-methenyl-tetrahydrofolate to 5-CHO-THF may also occur [PMID 11087421, 15888445]. The role of 5-CHO-THF in the C1-metabolism still remains to be solved. 5-CHO-THF is the most stable natural folate and the only one that does not serve as a cofactor in one-carbon metabolism. Instead, 5-CHO-THF is a potent inhibitor of SHMT and most other folatedependent enzymes in vitro and thought to be regulated by 5-formyltetrahydrofolate cycloligase during photorespiration.
   follows step 2
7. a 5,10-methylenetetrahydrofolate + NADP+ <=> a 5,10-methenyltetrahydrofolate + NADPH (EC 1.5.1.5)
   enzyme: 5,10-methylenetetrahydrofolate dehydrogenase [Pisum sativum], gene not recorded
   follows step 3
8. a 5,10-methenyltetrahydrofolate + H2O => a (6S)-5-formyltetrahydrofolate + H+
   enzyme: serine hydroxymethyltransferase [Arabidopsis thaliana], gene not recorded; located in mitochondrion; evidence: PMID 2201683, 1536856, 11087421, 8480361, 15888445. Note: A mutant of the serine hydroxymethyltransferase has been reported in Arabidopsis and later mapped to AT4G37930, but several potential homologs of this enzyme are reported for Arabidopsis (see Gene-Reaction schematic below). Serine hydroxymethyltransferase (SHMT) catalyzes the reversible conversion of 5,10-methylene-tetrahydrofolate and glycine to form serine and tetrahydrofolate. It was demonstrated that this enzyme possesses a second catalytic activity converting 5,10-methenyl-tetrahydrofolate to 5-formyl-tetrahydrofolate in the presence of glycine as shown for isolated SHMT from rabbit liver and E. coli. The SHMT prefers polyglutamylated substrates (Km = 40 uM) to monoglutamylated substrates (140 uM). This enzyme is thought to be the main catalyst for 5-formyl-tetrahydrofolate (5-CHO-THF) formation in plants as well but a spontaneous hydrolysis of 5,10-methenyl-tetrahydrofolate to 5-CHO-THF may also occur. The role of 5-CHO-THF in the C1-metabolism still remains to be solved. 5-CHO-THF is the most stable natural folate and the only one that does not serve as a cofactor in one-carbon metabolism. Instead, 5-CHO-THF is a potent inhibitor of SHMT and most other folatedependent enzymes in vitro and thought to be regulated by 5-formyltetrahydrofolate cycloligase during photorespiration.
   follows step 9
9. a (6S)-5-formyltetrahydrofolate + ATP => a 5,10-methenyltetrahydrofolate + ADP + phosphate (EC 6.3.3.2)
   enzyme: 5-formyltetrahydrofolate cycloligase [Solanum lycopersicum], encoded by LeFCL; located in mitochondrion
   enzyme: 5-formyltetrahydrofolate cyclo-ligase [Arabidopsis thaliana], encoded by AT5G13050
   enzyme: 5-formyltetrahydrofolate cycloligase [Arabidopsis thaliana], encoded by AT5G13050
10. a 5,10-methenyltetrahydrofolate + H2O <=> an N10-formyltetrahydrofolate + H+ (EC 3.5.4.9)
   enzyme: methenyltetrahydrofolate cyclohydrolase [Pisum sativum], gene not recorded
   enzyme: methenyltetrahydrofolate cyclohydrolase [Pisum sativum], gene not recorded; inhibited by 7,8-dihydrofolate monoglutamate (competitive)
   follows step 7
11. a tetrahydrofolate + ATP + formate <=> an N10-formyltetrahydrofolate + ADP + phosphate (EC 6.3.4.3)
   enzyme: formate-tetrahydrofolate ligase [Arabidopsis thaliana], encoded by AT1G50480; evidence: PMID 1644815, 12668769. Note: The spinach 10-formyl-THF synthetase sequence was used to screen the Arabidopsis dbEST to select an N-terminal sequence homolog to the spinach sequence. Finally a cDNA was isolated containing an amino acid sequence conserved in other 10-formyl-THF synthetases. Unlike in other eukaryotes, where a trifunctional enzyme (C1-THF-synthase) converts 10-formyl-THF to 5,10-methylene-THF, plants have been shown to possess a monofunctional 10-formyl-THF synthetase. Furthermore, it has been demonstrated that the C1-THF synthase/SHMT pathway (which includes the 10-formyl-THF synthetase) in Arabidopsis can compensate for deficiency of serine when the primary glycine decarboxylase complex/serine hydroxymethyltransferase (GDC/SHMT) pathway is disturbed. The 10-formyl-THF synthetase isolated from pea exhibited a strong preference for polyglutamylated substrates. The affinity increased significantly from mono (Km = 40 uM) to pentaglutamylated THF (Km = 3 uM).
   enzyme: 10-formyltetrahydrofolate synthetase [Arabidopsis thaliana], encoded by AT1G50480; evidence: PMID 1644815, 12668769. Note: The spinach 10-formyl-THF synthetase sequence was used to screen the Arabidopsis dbEST to select an N-terminal sequence homolog to the spinach sequence. Finally a cDNA was isolated containing an amino acid sequence conserved in other 10-formyl-THF synthetases. Unlike in other eukaryotes, where a trifunctional enzyme (C1-THF-synthase) converts 10-formyl-THF to 5,10-methylene-THF, plants have been shown to possess a monofunctional 10-formyl-THF synthetase. Furthermore, it has been demonstrated that the C1-THF synthase/SHMT pathway (which includes the 10-formyl-THF synthetase) in Arabidopsis can compensate for deficiency of serine when the primary glycine decarboxylase complex/serine hydroxymethyltransferase (GDC/SHMT) pathway is disturbed. The 10-formyl-THF synthetase isolated from pea exhibited a strong preference for polyglutamylated substrates. The affinity increased significantly from mono (Km = 40 uM) to pentaglutamylated THF (Km = 3 uM).
   enzyme: 10-formyltetrahydrofolate synthetase [Spinacia oleracea], encoded by G-6724; evidence: PMID 1917961, 1644815. Note: The spinach 10-formyl-THF synthetase was isolated to apparent homogeneity from Spinacia oleracea leaves. Antibodies raised against the purified enzyme confirmed that the 10-formyl-THF synthetase in spinach is monofunctional, which is different from the trifunctional enzyme found in other eukaryotes. Applying those antibodies against the co-eluting enzymes (synthetase, dehydrogenase and cyclohydrolase) resulted in the exclusive immuno-inactivation and immuno-precipitation of the 10-formyl-THF synthetase, whereas the other two enzyme activities were not affected at all. For maximum enzyme activity both mono and divalent cations were required and the optimal pH was determined between 7.5 and 8.5. The cDNA encoding the spinach leaf 10-formyltetrahydrofolate synthetase was isolated using the 10-formyl-THF synthetase specific antibodies and compared to other THF synthetases of prokaryotic and eukaryotic origin. The monofunctional spinach synthetase was longer than the two other monofunctional prokaryotic proteins and it was proposed that the additional amino acids might be involved in the effective binding of higher polyglutamylated THF derivatives in vivo.
   follows step 5, 2

Genes (8): G-15526, DHFR-TS, AT5G20980, AT4G37930, LeFCL, AT5G13050, AT1G50480, G-6724

This is the pathway folate transformations II (plants)

Identifier: PWY-3841
Pathway class: Folate Transformations
Expected taxonomic range: Viridiplantae; Fungi; Bacteria
References: PMID 7742362, 16664855, 9190084, 10785666, 11960743, 12644692, 11337394, 14745019, 15500462, 1916088, 11752472, 8480361, 15888445, 12207015, 8912628

Summary:
General information: The formation of the formyl and methyl derivatives of tetrahydrofolate (vitamin B9) (tetrahydrofolate biosynthesis II) directly involved in or representing sidesteps of the biosynthesis of this vital cofactors [PMID 9190084] [PMID 10785666] is displayed in this pathway. Folates are involved in a wide range of key metabolic functions in plants [PMID 11960743] [PMID 12644692] mediating fluxes through C1-pathways with a high demand for methylated compounds such as secondary metabolites [PMID 11337394]. Plants prefer the polyglutamylated forms of folates (compare folate polyglutamylation, folate polyglutamylation II) since the turnover rate of those compounds is markedly increased [PMID 9190084] and meets the high demands for folates as observed in plants [PMID 11960743]. In addition the conjugated forms of folate facilitate the retention of the vitamin within the cell and its subcellular compartments [PMID 1916088]. The plant enzymes involved in this pathway, although essentially catalyzing the same steps, have been found to differ in many regards from their bacterial counterparts [PMID 9190084] [PMID 14745019] [PMID 15500462]. Special information: Folates are tripartite molecules and are made up of pterin, p-aminobenzoate (pPABA) and glutamate moieties. The one-carbon units are either attached to the N-5 of the pterin moietie, to the N-10 of the pPAPA moiety or are brigded in between those two (e.g. 5,10-methenyl or methylene-THF). The different forms of folates are jointly connected and easily convertible into each other through a tight network of reactions (folate transformations I). Most of the enzymes have been identified in plants but some of them such as the formyltetrahydrofolate deformylase, presumably involved in the mutual conversion of tetrahydrofolate and its 10-formyl derivative remain to be demonstrated. Among the many folates (6S)-5-formyl-tetrahydrofolate mono-L-glutamate is the most enigmatic compound involved in the folate biosynthesis. (6S)-5-formyl-tetrahydrofolate mono-L-glutamate is the only folate derivative that does not serve as a cofactor in the C1-metabolism, but it is the most frequent and stable form of folates found in plants [PMID 8480361]. Moreover, (6S)-5-formyl-tetrahydrofolate mono-L-glutamate is known to inhibit most of the folate dependent enzymes at physiological concentrations. The biological role of this compound is still poorly understood but it has been discussed as factor involved in the regulation of essential biosynthetic steps such as the formation of serine during photorespiration [PMID 15888445] [PMID 12207015]. The complete set of folate enzymes is only present in mitochondria. However, the recent discovery that folylpolyglutamate synthases are present in cytosol, mitochondria and plastids with each of them encoded by a different gene in Arabidopsis thaliana [PMID 11752472] points to the fact that at least parts of the pathway can be carried out independently in those compartments. Interestingly, the enzyme hydrolyzing the polyglutamylated folates (γ-glutamyl hydrolase) has been found to be an extracellular enzyme in plants [PMID 8912628]. Consequently, the transport and exact conversion of folates and their derivatives within the different cell compartments and their regulation pattern remains to be clarified before successfully attempting the endeavor to genetically engineer this pathway.
